Organism: Escherichia coli (strain SE11)

Member: Phosphoenolpyruvate carboxykinase (ATP), gene pckA (ECSE_3666), UniProt B6I2W3, EC 4.1.1.49
  oxaloacetate + ATP = phosphoenolpyruvate + ADP + CO2 [RHEA:18617]
  Cofactors: Mn(2+)
  Location: Cytoplasm
  Function: Involved in the gluconeogenesis. Catalyzes the conversion of oxaloacetate (OAA) to phosphoenolpyruvate (PEP) through direct phosphoryl transfer between the nucleoside triphosphate and OAA.
  Evidence for the pathway: by sequence model
Member: Glucose-6-phosphate isomerase, gene pgi (ECSE_4314), UniProt B6I5N7, EC 5.3.1.9
  alpha-D-glucose 6-phosphate = beta-D-fructose 6-phosphate [RHEA:11816]
  Location: Cytoplasm
  Function: Catalyzes the reversible isomerization of glucose-6-phosphate to fructose-6-phosphate.
  Evidence for the pathway: by sequence model
Member: Triosephosphate isomerase, gene tpiA (ECSE_4208), UniProt B6I4R2, EC 5.3.1.1
  D-glyceraldehyde 3-phosphate = dihydroxyacetone phosphate [RHEA:18585]
  Location: Cytoplasm
  Evidence for the pathway: by sequence model

Pathway: gluconeogenesis (carbohydrate biosynthesis) in Escherichia coli (strain SE11).
